2-Oxo-glutaric acid + beta-Alanine = L-Glutamic acid + Malonate semialdehyde ( Alanine,Aspartic acid and Asparagine metabolism )
Source: INOH, through Pathway Commons. Organism: Homo sapiens.
Genes (1): ABAT
Small molecules (5): 2-Oxo-glutaric acid; 3-Oxopropanoate; L-glutamic acid; Malonate semialdehyde; beta-alanine
The pairs below are inferred automatically from reactions and complexes. Any citations are for those, not for the pair itself. Where INOH names a whole class, such as kinases, every member is listed, tested or not.

Network:
Each of 2-Oxo-glutaric acid, 3-Oxopropanoate, Malonate semialdehyde, L-glutamic acid is consumed under control of ABAT.
beta-alanine is consumed under control of ABAT [PMID 15304357].
Each of 2-Oxo-glutaric acid, beta-alanine is used to produce 3-Oxopropanoate, L-glutamic acid, Malonate semialdehyde.
Each of 3-Oxopropanoate, Malonate semialdehyde, L-glutamic acid is used to produce 2-Oxo-glutaric acid, beta-alanine.
ABAT controls production of 2-Oxo-glutaric acid, 3-Oxopropanoate, L-glutamic acid, Malonate semialdehyde; beta-alanine [PMID 15304357].
2-Oxo-glutaric acid reacts with beta-alanine.
Each of 3-Oxopropanoate, Malonate semialdehyde reacts with L-glutamic acid.